MNXR173527: R07565

Reaction: beta-cryptoxanthin = 3-Hydroxyechinenone
Not balanced or not checked.

The same reaction in each source database:
- ModelSEED rxn15690 (R07565): beta-Cryptoxanthin = 3-Hydroxyechinenone
